Pathway figure: Schematic to explain breast cancer immunotherapy by codelivery of an immunogenic cell death stimulus plus an inhibitor of the IDO-1 pathway
Paper: Advances in Lipid-Based Nanoparticles for Cancer Chemoimmunotherapy. Tianqi Wang, et al. Pharmaceutics. 2021 Apr;13(4):520. PMC8069739, F4

Caption: Schematic to explain breast cancer immunotherapy by codelivery of an immunogenic cell death stimulus plus an inhibitor of the IDO-1 pathway. Adapted with permission from [], ACS Nano 2018. https://pubs.acs.org/doi/full/10.1021/acsnano.8b05189 22 February 2021. CRT, calreticulin; BC, breast cancer; HMGB-1, high mobility group box 1 protein.
